Organism: Homo sapiens

Ligands in cell-cell communication lists:
- (-)-Morphine: listed by MetaLinksDB; metabolite binding; score 382
- 2-Arachidonyl Glycerol ether: listed by MetaLinksDB; metabolite binding; score 205
- Acetaldehyde: listed by MetaLinksDB; metabolite binding; score 322
- Adenosine: listed by MetaLinksDB; metabolite binding; score 237
- Alfentanil: listed by MetaLinksDB; metabolite binding; score 273
- Amitriptyline: listed by MetaLinksDB; metabolite binding; score 286
- Amoxapine: listed by MetaLinksDB; metabolite binding; score 214
- Amphetamine: listed by MetaLinksDB; metabolite binding; score 347
- Anandamide: listed by MetaLinksDB; metabolite binding; score 211
- Carvedilol: listed by MetaLinksDB; metabolite binding; score 274
- Chlorpromazine: listed by MetaLinksDB; metabolite binding; score 267
- Ciprofloxacin: listed by MetaLinksDB; metabolite binding; score 282
- Clenbuterol: listed by MetaLinksDB; metabolite binding; score 276
- Cyclohexylamine: listed by MetaLinksDB; metabolite binding; score 377
- D-Mannose: listed by MetaLinksDB; metabolite binding; score 322
- Desipramine: listed by MetaLinksDB; metabolite binding; score 280
- Dopamine: listed by MetaLinksDB; metabolite binding; score 344
- Glycine: listed by MetaLinksDB; metabolite binding; score 283
- Histamine: listed by MetaLinksDB; metabolite binding; score 459; metabolite activation
- Norepinephrine: listed by MetaLinksDB; metabolite binding; score 342
- Nortriptyline: listed by MetaLinksDB; metabolite binding; score 286
- Oxymetazoline: listed by MetaLinksDB; metabolite binding; score 270
- PA(16:0/16:0): listed by MetaLinksDB; metabolite binding; score 322
- PE(16:0/16:0): listed by MetaLinksDB; metabolite binding; score 322
- Palmitic acid: listed by MetaLinksDB; metabolite binding; score 467; metabolite activation
- Polyoxyethylene 40 monostearate: listed by MetaLinksDB; metabolite binding; score 287
- Prazosin: listed by MetaLinksDB; metabolite binding; score 366
- Prostaglandin E1: listed by MetaLinksDB; metabolite binding; score 271
- Prostaglandin E2: listed by MetaLinksDB; metabolite binding; score 309
- Retinal: listed by MetaLinksDB; metabolite binding; score 322
- Serotonin: listed by MetaLinksDB; metabolite binding; score 310
- Tamsulosin: listed by MetaLinksDB; metabolite binding; score 325
- Thioproperazine: listed by MetaLinksDB; metabolite binding; score 275
- Thymidine: listed by MetaLinksDB; metabolite binding; score 205
- Trazodone: listed by MetaLinksDB; metabolite binding; score 209
- Trehalose: listed by MetaLinksDB; metabolite binding; score 322
- Valsartan: listed by MetaLinksDB; metabolite binding; score 417; metabolite activation
- beta-Ionone: listed by MetaLinksDB; metabolite binding; score 322

Receptor: TAAR6
Protein name: Trace amine-associated receptor 6